Ulcerative colitis signaling
Homo sapiens pathway, WikiPathways WP5174
Classified as: ulcerative colitis; regulatory T cell; disease pathway; mature NK T cell; inflammatory bowel disease 26; T-helper 1 cell; inflammatory bowel disease; T-helper 2 cell

Ulcerative colitis (UC) together with Crohn’s disease (CD) are both chronic inflammation disorders in the gastrointestinal (GI) tract, and subtypes of inflammatory bowel disease (IBD). This inflammatory response in the GI tract is a result of various environmental and genetic components, microorganisms, and an impaired immune system. Among those many factors, changes in the luminal environment of the colonic epithelial cells are crucial and remain to be precisely analyzed. This pathway only considered UC, in which certain pathogens are found in increased or decreased amounts, compared to healthy controls. 

In the upper section of the pathway, it is shown that the toll-like receptors (TLRs) recognized the components derived from microbes, such as flagellin, peptidoglycan (PGN), and lipopolysaccharide. As depicted on the left, also nucleotide-binding oligomerization domain (NOD) proteins, and antigen-presenting cells (APCs) recognized those microbial molecules. Activation of the TLR signaling pathway drives the upregulation of NF-kappa-B and its corresponding inflammation reaction. At the same time, the APC regulates the shift of naïve T-cells into effector T-cells and (Th2) and natural killer (NKT) T-cells. UC is mainly dominated by the Th2-type inflammation and the corresponding production of IL-4, IL-5, IL-13 and IL-10.

How the pathway is wired:
- Peptidoglycans binds [TLR signaling pathway]
- [TLR signaling pathway] stimulates NF-kappa-B (NFKB1)
- NF-kappa-B (NFKB1) stimulates DNA
- DNA is converted to TNF
- TNF stimulates Inflammation
- Lipopolysaccharides binds [TLR signaling pathway]
- Flagellin binds [TLR signaling pathway]
- MDP stimulates NOD2 (PMID 26900284)
- NOD2 inhibits NFKB1
- NFKB1 leads to DNA
- PGN stimulates TLR2
- TLR2 stimulates NFKB1 (PMID 17941072)
- Antigen stimulates cell
- cell stimulates TGFB1 (PMID 30063466)
- cell stimulates IL4 (PMID 28126697)
- TGFB1 stimulates nucleus (dashed line; PMID 26900284, 34440615)
- nucleus stimulates IL10 (PMID 34440615, 23774107)
- nucleus stimulates TGFB1 (PMID 34440615, 23774107)
- IL10 leads to Inhibition of IBD (dashed line)
- TGFB1 leads to Inhibition of IBD (dashed line)
- IL4 stimulates IL4R:IL2RG complex (PMID 2143207, 28246312)
- IL4R:IL2RG complex stimulates STAT6 (PMID 2143207, 28246312)
- STAT6 -> GATA3 (transcription/translation) (PMID 25112700, 23303670)
- STAT6 -> IL10 (transcription/translation) (PMID 23303670)
- GATA3 stimulates DNA (PMID 23303670)
- GATA3 inhibits IFNG
- DNA stimulates IL4 (dashed line; PMID 23303670, 23774107)
- DNA stimulates IL5 (PMID 23774107)
- DNA stimulates IL13 (PMID 23303670, 23774107)
- IL4 stimulates ?
- ? leads to Ulcerative colitis (dashed line)
- IL5 stimulates ? (PMID 31643033)
- IL13 inhibits Activated Th1 cell (dashed line; PMID 31643033, 28246312)
- MHCII (HLA-DMA) stimulates TH0 cell (PMID 11983157)
- TH0 cell stimulates nucleus (dashed line; PMID 16549047)
- TH0 cell stimulates cell (dashed line; PMID 23774107)
- nucleus stimulates IL13 (PMID 23303670, 23774107)
- IL13 leads to Ulcerative colitis (dashed line; PMID 28246312)
- NFATC1:MAF complex stimulates DNA (PMID 11983157)
- DNA stimulates IL4 (PMID 11983157)

Also drawn, without a connecting line: FOXP3 [nucleus]

Members (18): NFKB1, TNF, HLA-DMA, NOD2, TLR2, TGFB1, IL13, IL10, FOXP3, NFATC1, STAT6, MAF, IL4R, IL4, IL5, GATA3, IL2RG, IFNG

Compounds: PGN (CHEBI:8005), MDP (Wikidata Q259464)

Linked pathways: NLR signaling pathway; TLR signaling pathway; JAK-STAT signaling pathway
Diagram labels: Luminal bacteria; Colon lumen; Mucosa; Treg cell; APC; NKT cell; Th2 lymphocyte
Notes on components:
- TNF: "TNF-α" originally
- IL10: "IL-10" originally
- NFATC1: "NFATc1" originally
- MAF: "c-maf" originally
- IL13: "IL-13" originally
- IL4R: "IL-4R subunit alpha" originally
- IL5: "IL-5" originally
- GATA3: "GATA-3" originally
- IL2RG: "yc" originally
- IL4: "IL-4" originally
- IFNG: "IFN-y" originally
Literature for components:
- NF-kappa-B (NFKB1): PMID 32015337
References:
- Zhang SZ et al. (2006) Cellular and molecular immunopathogenesis of ulcerative colitis. Cell Mol Immunol. PMID 16549047
- Xu M et al. (2020) Ferroptosis involves in intestinal epithelial cell death in ulcerative colitis. Cell Death Dis. PMID 32015337
- Tatiya-Aphiradee N et al. (2018) Immune response and inflammatory pathway of ulcerative colitis. J Basic Clin Physiol Pharmacol. PMID 30063466
- Negi S et al. (2021) Translating Treg Therapy for Inflammatory Bowel Disease in Humanized Mice. Cells. PMID 34440615
- Yamada A et al. (2016) Role of regulatory T cell in the pathogenesis of inflammatory bowel disease. World J Gastroenterol. PMID 26900284
- Geremia A et al. (2014) Innate and adaptive immunity in inflammatory bowel disease. Autoimmun Rev. PMID 23774107
- Singh SP et al. (2020) Acetylcholinesterase Inhibitor Pyridostigmine Bromide Attenuates Gut Pathology and Bacterial Dysbiosis in a Murine Model of Ulcerative Colitis. Dig Dis Sci. PMID 31643033
- Ho IC et al. (2002) Transcription: tantalizing times for T cells. Cell. PMID 11983157
- Cario E (2008) Therapeutic impact of toll-like receptors on inflammatory bowel diseases: a multiple-edged sword. Inflamm Bowel Dis. PMID 17941072
- Rosen MJ et al. (2013) STAT6 deficiency ameliorates severity of oxazolone colitis by decreasing expression of claudin-2 and Th2-inducing cytokines. J Immunol. PMID 23303670
- Kmieć Z et al. (2017) Cells of the innate and adaptive immunity and their interactions in inflammatory bowel disease. Adv Med Sci. PMID 28126697
- . PMID 28246312
- Larabi A et al. (2020) New insights into the interplay between autophagy, gut microbiota and inflammatory responses in IBD. Autophagy. PMID 31286804
- Seidelin JB et al. (2015) IL-33 promotes GATA-3 polarization of gut-derived T cells in experimental and ulcerative colitis. J Gastroenterol. PMID 25112700
- Ordás I et al. (2012) Ulcerative colitis. Lancet. PMID 22914296
- Ben-Sasson SZ et al. (1990) IL-4 production by T cells from naive donors. IL-2 is required for IL-4 production. J Immunol. PMID 2143207